DOK5 (docking protein 5)
Signalling relations curated in SPIKE. Organism: Homo sapiens.

- Interacts with: CCDC85B (Y2H) [PMID 16189514]; BNIP3L (IP) [PMID 16189514]; EGFR [PMID 16273093]